Target: INPP5F
Organism: Homo sapiens
Identifier: Q9Y2H2
Protein name: Phosphatidylinositide 4-phosphatase SAC2

Regulation collected from pathway and interaction resources:
- AR (Androgen receptor) regulates transcription of INPP5F [HTRIdb; PMID 20610535]
- FOXP3 (Forkhead box protein P3) regulates transcription of INPP5F [HTRIdb; PMID 20554955]
- hsa-miR-1-3p targets the mRNA of INPP5F [miRecords; PMID 15685193]

Intercellular roles and location: intracellular